USH1G (Usher syndrome 1G (autosomal recessive))
Signalling relations curated in SPIKE. Organism: Homo sapiens.

Interacts with: USH1C (IP) [PMID 12588794, 16713569, 17936325]; MYO7A [PMID 15590703]